Resveratrol
Danio rerio, Comparative Toxicogenomics Database, MeSH D000077185

Interactions in context:
- Resveratrol inhibits the reaction [Benzo(a)pyrene results in decreased expression of AXIN2 mRNA] (PMID 34597721)
- Resveratrol inhibits the reaction [Particulate Matter results in decreased expression of AXIN2 mRNA] (PMID 32376357)
- Resveratrol inhibits the reaction [Benzo(a)pyrene results in increased expression of BAXA mRNA] (PMID 34597721)
- Resveratrol inhibits the reaction [Particulate Matter results in increased expression of BAXA mRNA] (PMID 32376357)
- Resveratrol inhibits the reaction [Benzo(a)pyrene results in increased cleavage of CASP3 protein] (PMID 34597721)
- Resveratrol inhibits the reaction [Benzo(a)pyrene results in increased cleavage of CASP9 protein] (PMID 34597721)
- Resveratrol inhibits the reaction [Particulate Matter results in increased expression of CAT mRNA] (PMID 32376357)
- Resveratrol inhibits the reaction [Trichloroethylene results in increased expression of CCND1 mRNA] (PMID 33524428)
- Resveratrol inhibits the reaction [Trichloroethylene results in increased expression of CCND2A mRNA] (PMID 33524428)
- Resveratrol inhibits the reaction [Trichloroethylene results in decreased expression of CDKN1A mRNA] (PMID 33524428)
- Resveratrol promotes the reaction [Benzo(a)pyrene results in increased expression of CYP1A mRNA] (PMID 20615557)
- Resveratrol promotes the reaction [Tetrachlorodibenzodioxin results in increased expression of CYP1A mRNA] (PMID 20615557)
- Resveratrol inhibits the reaction [Trichloroethylene results in increased expression of CYP1B1 mRNA] (PMID 33524428)
- Resveratrol affects the reaction [Benzo(a)pyrene results in increased expression of CYP1C1 mRNA] (PMID 20615557)
- [Tetrachlorodibenzodioxin co-treated with Resveratrol] results in increased expression of CYP1C1 mRNA (PMID 20615557)
- Resveratrol inhibits the reaction [Tetrachlorodibenzodioxin results in increased expression of CYP1C2 mRNA] (PMID 19403181)
- Resveratrol inhibits the reaction [Trichloroethylene results in decreased expression of GATA4 mRNA] (PMID 33524428)
- Resveratrol inhibits the reaction [Particulate Matter results in increased expression of GSTP1 mRNA] (PMID 32376357)
- Resveratrol inhibits the reaction [Particulate Matter results in increased expression of GSTP2 mRNA] (PMID 32376357)
- Resveratrol inhibits the reaction [Trichloroethylene results in increased expression of GSTP2 mRNA] (PMID 33524428)
- Resveratrol inhibits the reaction [Trichloroethylene results in increased expression of HMOX1A mRNA] (PMID 33524428)
- Resveratrol inhibits the reaction [Particulate Matter results in increased expression of NFE2L2A mRNA] (PMID 32376357)
- Resveratrol inhibits the reaction [Particulate Matter results in increased expression of NFE2L2B mRNA] (PMID 32376357)
- Resveratrol inhibits the reaction [Trichloroethylene results in decreased expression of NFE2L2B mRNA] (PMID 33524428)
- Resveratrol inhibits the reaction [Particulate Matter results in decreased expression of NKX2.5 mRNA] (PMID 32376357)
- Resveratrol inhibits the reaction [Trichloroethylene results in increased expression of NQO1 mRNA] (PMID 33524428)
- Resveratrol inhibits the reaction [Trichloroethylene results in increased expression of NR4A1 mRNA] (PMID 33524428)
- Resveratrol inhibits the reaction [Trichloroethylene results in increased expression of PCNA mRNA] (PMID 33524428)
- Resveratrol inhibits the reaction [Trichloroethylene results in increased expression of PCNA protein] (PMID 33524428)
- Resveratrol inhibits the reaction [Benzo(a)pyrene results in increased expression of SOD1 mRNA] (PMID 34597721)
- Resveratrol inhibits the reaction [Particulate Matter results in increased expression of SOD1 mRNA] (PMID 32376357)
- Resveratrol inhibits the reaction [Particulate Matter results in increased expression of SOD1 protein] (PMID 32376357)
- Resveratrol inhibits the reaction [Trichloroethylene results in increased activity of SOD1 protein] (PMID 33524428)
- Resveratrol inhibits the reaction [Particulate Matter results in increased expression of SOD2 mRNA] (PMID 32376357)
- Resveratrol inhibits the reaction [Particulate Matter results in increased expression of SOD2 protein] (PMID 32376357)
- Resveratrol inhibits the reaction [Trichloroethylene results in increased activity of SOD2 protein] (PMID 33524428)
- Resveratrol inhibits the reaction [Trichloroethylene results in increased expression of SOD2 mRNA] (PMID 33524428)
- Resveratrol inhibits the reaction [Benzo(a)pyrene results in decreased expression of SOX9B mRNA] (PMID 34597721)
- Resveratrol inhibits the reaction [Particulate Matter results in decreased expression of SOX9B mRNA] (PMID 32376357)
- Resveratrol inhibits the reaction [Trichloroethylene results in increased expression of SOX9B mRNA] (PMID 33524428)
- Resveratrol inhibits the reaction [Benzo(a)pyrene results in increased expression of TP53 mRNA] (PMID 34597721)
- Resveratrol inhibits the reaction [Particulate Matter results in increased expression of TP53 mRNA] (PMID 32376357)
- Resveratrol inhibits the reaction [Trichloroethylene results in decreased expression of TP53 mRNA] (PMID 33524428)

Effects on cell and tissue processes:
- Resveratrol results in increased chemosensory behavior (PMID 29499247)
- Resveratrol inhibits the reaction [[Trichloroethylene affects detection of oxidative stress] which results in increased abundance of 8-Hydroxy-2'-Deoxyguanosine], in Embryo, Nonmammalian, Heart (PMID 33524428)
- Resveratrol inhibits the reaction [Particulate Matter results in increased DNA modification], in Embryo, Nonmammalian, Heart (PMID 32376357)
- Resveratrol inhibits the reaction [[Particulate Matter results in increased DNA modification] which results in increased abundance of 8-Hydroxy-2'-Deoxyguanosine], in Embryo, Nonmammalian, Heart (PMID 32376357)
- Resveratrol inhibits the reaction [[Particulate Matter results in increased DNA modification] which results in increased expression of H2AX protein modified form], in Embryo, Nonmammalian, Heart (PMID 32376357)
- Resveratrol inhibits the reaction [[Benzo(a)pyrene affects embryo development] which affects heart development], in Heart (PMID 34597721)
- Resveratrol inhibits the reaction [Benzo(a)pyrene affects heart development], in Heart (PMID 34597721)
- Resveratrol inhibits the reaction [Trichloroethylene affects heart development], in Embryo, Nonmammalian (PMID 33524428)
- Resveratrol inhibits the reaction [Particulate Matter results in increased negative regulation of heart rate], in Embryo, Nonmammalian, Heart (PMID 32376357)
- Resveratrol inhibits the reaction [Particulate Matter results in increased positive regulation of apoptotic process], in Embryo, Nonmammalian, Heart (PMID 32376357)
- Resveratrol results in increased positive regulation of locomotion involved in locomotory behavior (PMID 29499247)
- Resveratrol inhibits the reaction [Particulate Matter results in increased positive regulation of reactive oxygen species biosynthetic process], in Embryo, Nonmammalian, Heart (PMID 32376357)
- Resveratrol inhibits the reaction [Particulate Matter results in increased positive regulation of superoxide dismutase activity], in Embryo, Nonmammalian, Heart (PMID 32376357)
- Resveratrol inhibits the reaction [[Benzo(a)pyrene affects reactive oxygen species metabolic process] which results in increased abundance of Reactive Oxygen Species], in Embryo, Nonmammalian, Heart (PMID 34597721)
- Resveratrol inhibits the reaction [[Benzo(a)pyrene affects reactive oxygen species metabolic process] which results in increased abundance of Reactive Oxygen Species], in Embryo, Nonmammalian, Heart, Mitochondria (PMID 34597721)
- Resveratrol inhibits the reaction [[Trichloroethylene affects reactive oxygen species metabolic process] which results in increased abundance of Reactive Oxygen Species], in Embryo, Nonmammalian, Heart (PMID 33524428)
- Resveratrol inhibits the reaction [Benzo(a)pyrene affects regulation of mitochondrial membrane potential], in Embryo, Nonmammalian, Heart, Mitochondria (PMID 34597721)
- Resveratrol inhibits the reaction [Trichloroethylene results in increased superoxide dismutase activity], in Embryo, Nonmammalian (PMID 33524428)
- Resveratrol results in decreased superoxide dismutase activity, in Embryo, Nonmammalian (PMID 33524428)
